Reaction: L-glutamine zwitterion (CHEBI:58359) + water (CHEBI:15377) => L-glutamate(1-) (CHEBI:29985) + ammonium (CHEBI:28938)

Mechanism proposal 1 (rating 3 of 3): Lys77 deprotonates Ser74, which initiates a nucleophilic addition onto the carbonyl carbon of the substrate amide group, forming a tetrahedral intermediate. The tetrahedral intermediate collapses, cleaving the C-N bond and releasing the ammonia product, the nitrogen of which deprotonates Lys77 via a proton relay through Tyr253. Lys77 deprotonates water via a proton relay with Tyr201, which initiates a nucleophilic addition at the carbonyl carbon, forming a new tetrahedral intermediate. The tetrahedral intermediate collapses, cleaving the acyl-enzyme bond and liberating Ser74, which in turn deprotonates the Lys77 via a proton relay with Tyr201.
Step 1. Lys77 deprotonates Ser74, which initiates a nucleophilic addition onto the carbonyl carbon of the substrate amide group, forming a tetrahedral intermediate.
Step 2. The tetrahedral intermediate collapses, cleaving the C-N bond and releasing the ammonia product, the nitrogen of which deprotonates Lys77 via a proton relay through Tyr253.
Step 3. Lys77 deprotonates water via a proton relay with Tyr201, which initiates a nucleophilic addition at the carbonyl carbon, forming a new tetrahedral intermediate.
Step 4. The tetrahedral intermediate collapses, cleaving the acyl-enzyme bond and liberating Ser74, which in turn deprotonates the Lys77 via a proton relay with Tyr201.
Chemical components: bimolecular nucleophilic addition, enzyme-substrate complex formation, intermediate terminated, overall product formed, native state of enzyme regenerated, enzyme-substrate complex cleavage, proton relay, unimolecular elimination by the conjugate base, intermediate collapse, overall reactant used, intermediate formation, proton transfer
References: (PMID:18459799)

Catalytic residues:
- Ser74 (Ser74 in PDB 1mki chain A, CATH 1.10.1500.10), main-N: electrostatic stabiliser, hydrogen bond donor
- Ser74 (Ser74 in PDB 1mki chain A, CATH 1.10.1500.10): activator, covalently attached, nucleofuge, nucleophile, proton acceptor, proton donor
- Val271 (Val271 in PDB 1mki chain A, CATH 3.40.710.10), main-N: electrostatic stabiliser, hydrogen bond donor
- Tyr201 (Tyr201 in PDB 1mki chain A, CATH 1.10.1500.10): hydrogen bond acceptor, hydrogen bond donor, proton acceptor, proton donor, proton relay
- Tyr253 (Tyr253 in PDB 1mki chain A, CATH 3.40.710.10): activator, electrostatic stabiliser, hydrogen bond acceptor, hydrogen bond donor, proton acceptor, proton donor, proton relay
- Lys77 (Lys77 in PDB 1mki chain A, CATH 1.10.1500.10): hydrogen bond acceptor, hydrogen bond donor, proton acceptor, proton donor

The enzyme is glutaminase (EC 3.5.1.2), M-CSA entry 301. Reference protein: glsA1 (O31465) of Bacillus subtilis (strain 168).
Glutaminases (EC:3.5.1.2) deaminate glutamine to glutamate. In Bacillus subtilis, glutaminase is encoded by glnA, which is part of an operon, glnA-glnT (formerly ybgJ-ybgH), where glnT encodes a glutamine transporter. The glnA-glnT operon is regulated by the 2-component system GlnK-GlnL in response to glutamine [PMID:15995196].
